Reaction: H2O + 3,4-Dinitrophenyl-beta-D-galactopyranoside <-> beta-D-Galactose + 3,4-Dinitrophenol (SABIO-RK)
MetaNetX Reaction: MNXR134076

Escherichia coli: beta-galactosidase (EC 3.2.1.23).
  H2O + 3,4-Dinitrophenyl-beta-D-galactopyranoside => 3,4-Dinitrophenol + beta-D-Galactose; rate law Michaelis-Menten; pH 7.5, 25 °C; kcat/Km(3,4-Dinitrophenyl-beta-D-galactopyranoside) 1.83e+04 M^-1 s^-1, Km(3,4-Dinitrophenyl-beta-D-galactopyranoside) 0.0097 ± 0.0014 M, kcat 186 s^-1
Escherichia coli: beta-galactosidase (EC 3.2.1.23), lacZ (P00722). Source: His-357 of beta-galactosidase (Escherichia coli) interacts with the C3 hydroxyl in the transition state and helps to mediate catalysis (PMID 9665715).
  H2O + 3,4-Dinitrophenyl-beta-D-galactopyranoside => beta-D-Galactose + 3,4-Dinitrophenol
  3,4-Dinitrophenyl-beta-D-galactopyranoside + H2O => 3,4-Dinitrophenol + beta-D-Galactose
  H2O + 3,4-Dinitrophenyl-beta-D-galactopyranoside => 3,4-Dinitrophenol + beta-D-Galactose
  H2O + 3,4-Dinitrophenyl-beta-D-galactopyranoside => 3,4-Dinitrophenol + beta-D-Galactose; pH 7, 25 °C; Km(3,4-Dinitrophenyl-beta-D-galactopyranoside) 0.00016 M, kcat/Km(3,4-Dinitrophenyl-beta-D-galactopyranoside) 9.15e+05 M^-1 s^-1, kcat 150 s^-1
Escherichia coli: beta-galactosidase (EC 3.2.1.23), ebgA (P06864). Source: Catalysis by the large subunit of the second beta-galactosidase of Escherichia coli in the absence of the small subunit (PMID 7492325).
  H2O + 3,4-Dinitrophenyl-beta-D-galactopyranoside => beta-D-Galactose + 3,4-Dinitrophenol; rate law Michaelis-Menten; recombinant; pH 7.5, 25 °C; Km(3,4-Dinitrophenyl-beta-D-galactopyranoside) 4.4e-05 ± 0.002 M, kcat/Km(3,4-Dinitrophenyl-beta-D-galactopyranoside) 1.6e+04 M^-1 s^-1, kcat 0.76 s^-1
  3,4-Dinitrophenyl-beta-D-galactopyranoside + H2O => beta-D-Galactose + 3,4-Dinitrophenol
  H2O + 3,4-Dinitrophenyl-beta-D-galactopyranoside => beta-D-Galactose + 3,4-Dinitrophenol
Escherichia coli: beta-galactosidase (EC 3.2.1.23), ebgA (P06864), ebgC (P0AC73), ebgA (P06864). Source: The catalytic consequences of experimental evolution. Transition-state structure during catalysis by the evolved beta-galactosidases of Escherichia coli (ebg enzymes) changed by a single mutational event (PMID 2505746).
  3,4-Dinitrophenyl-beta-D-galactopyranoside + H2O => 3,4-Dinitrophenol + beta-D-Galactose
  values for mutant epg_a, pH 7.5, 25.0 °C: Km(3,4-Dinitrophenyl-beta-D-galactopyranoside) 0.00103 M, kcat(3,4-Dinitrophenyl-beta-D-galactopyranoside) 14.8 s^-1
  values for mutant epg_b, pH 7.5, 25.0 °C: Km(3,4-Dinitrophenyl-beta-D-galactopyranoside) 0.000891 M, kcat(3,4-Dinitrophenyl-beta-D-galactopyranoside) 11.6 s^-1
Escherichia coli: beta-galactosidase (EC 3.2.1.23), ebgA (P06864), ebgC (P0AC73), ebgC (P0AC73). Source: The catalytic consequences of experimental evolution. Transition-state structure during catalysis by the evolved beta-galactosidases of Escherichia coli (ebg enzymes) changed by a single mutational event (PMID 2505746).
  3,4-Dinitrophenyl-beta-D-galactopyranoside + H2O => beta-D-Galactose + 3,4-Dinitrophenol
  values for mutant epg_a, pH 7.5, 25.0 °C: Km(3,4-Dinitrophenyl-beta-D-galactopyranoside) 0.00103 M, kcat(3,4-Dinitrophenyl-beta-D-galactopyranoside) 14.8 s^-1
  values for mutant epg_b, pH 7.5, 25.0 °C: Km(3,4-Dinitrophenyl-beta-D-galactopyranoside) 0.000891 M, kcat(3,4-Dinitrophenyl-beta-D-galactopyranoside) 11.6 s^-1